Pathway figure: Proposed signalling interactions between C-type natriuretic peptide (CNP) and mechanical loading in chondrocytes
Paper: Natriuretic peptide receptors regulate cytoprotective effects in a human ex vivo 3D/bioreactor model. Nicholas Peake, et al. Arthritis Res Ther. 2013;15(4):R76-R76. PMC3978875, F6
Possible Homo sapiens genes, matched automatically to the figure's text: IL1B, CNP, NPR2, NPR3, CSK, ECM1

Caption: Proposed signalling interactions between C-type natriuretic peptide (CNP) and mechanical loading in chondrocytes. CNP primarily activates natriuretic peptide (Npr)2 which underlies guanylyl cyclase (GC) activity and mediates several cell-signalling effects through the synthesis of 3,5-cyclic guanosine monophosphate (cGMP) and membrane-bound cyclic GMP-dependent protein kinase II (PKGII). It has been reported that the Gi/o binding domain in Npr3 activates extracellular-signal-regulated kinase 1/2 (ERK 1/2) or the phospholipase C (PLC) and inosital triphosphate (IP3) pathway via adenylate cyclase/cAMP inhibition. PLC activation and IP3 generation is well known to contribute to Ca2+ release from intracellular stores. This pathway supports cartilage homeostasis by mediating the anabolic effects involved in mechanotransduction. Furthermore, mechanical signals stimulate Npr expression and CNP levels, which mediates anabolic effects involving extracellular matrix (ECM) synthesis. In contrast, IL-1β stimulates catabolic activities via inducible nitric oxide synthase (iNOS) and nitric oxide (NO)/sGC/cGMP levels. The IL-1β-induced catabolic response could be inhibited by mechanosensitive CNP or Ca2+ release through stretch-activated ion channels or integrin-mediated signals involving F-actin/cytoskeletal reorganisation.
